Ortholog: two-component system, OmpR family, sensor histidine kinase QarB
KEGG ortholog K29137
Symbol: qarB
EC: 2.7.13.3

Pathways
- Two-component system (map02020)
